Curated chemical-gene interactions, Comparative Toxicogenomics Database
Organism: Homo sapiens

The compound results in increased phosphorylation of protein:
- MAPK1, MAPK14, MAPK3, MAPK8, MAPK9 (PMID 15831436)
- BCL2, H3-4 (PMID 16179969)

The compound results in increased cleavage of protein:
- CASP3, CASP8, CASP9, PARP1 (PMID 15831436)

The compound results in decreased expression of protein:
- CCNA2 (PMID 16179969)

The compound results in increased expression of protein:
- CCNB1 (PMID 16179969)

The compound affects the expression of protein:
- CDC25C (PMID 16179969)

Interactions in context:
- pyrazolanthrone inhibits the reaction [the compound results in increased cleavage of CASP3 protein] (PMID 15831436)
- pyrazolanthrone inhibits the reaction [the compound results in increased cleavage of CASP9 protein] (PMID 15831436)
- pyrazolanthrone inhibits the reaction [the compound results in increased phosphorylation of MAPK8 protein] (PMID 15831436)
- pyrazolanthrone inhibits the reaction [the compound results in increased phosphorylation of MAPK9 protein] (PMID 15831436)

Compound: 5-((4-methylphenyl)methylene)-2-(phenylamino)-4(5H)-thiazolone (MeSH C503119)
